Evolutionary Origins of Programmed Cell Death Signaling
The Evolutionary Origins of Programmed Cell Death Signaling. Kay Hofmann. Cold Spring Harb Perspect Biol. 2020 Sep;12(9):a036442. PMC7461761, F1

Signaling domains and their functions in programmed cell death (PCD) pathways. This figure shows simplified versions of major PCD pathways, focusing on the interaction properties of the domains. The arrangement of the proteins in homo-oligomeric complexes is not shown. Coloring: six-helix death-fold domains (death domain [DD], death effector domain [DED], caspase activation and recruitment domain [CARD], pyrin domain [PYD]) are shown in cyan, RIP homotypic interaction motifs (RHIMs) in orange, and Toll and IL-1 receptor (TIR) domains in purple. The central STAND ATPase domains (both NB-ARC and NACHT type) are blue and repetitive sensor domains (leucine-rich repeat [LRR], WD40) are green. Caspase domains are yellow and supposedly pore-forming domains (gasdermin amino-terminal domain, HET domain, and HeLo/coiled-coil [CC]) are shown in red. All other domain types are shown in gray. Homotypic oligomerization is indicated by double arrows colored by domain type. Proteolytic cleavage is indicated by a scissors symbol, whereas translocation events are shown as red arrows. Cell death stimuli are shown on a black background. (A) Apoptosis. Both the extrinsic pathway, triggered by ligand binding to a death receptor, and the intrinsic pathway initiated by a mitochondrial signal are shown. (B) Necroptosis. Only the main components of the canonical pathway, triggered by TNF-receptor type 1 (TNFR1) ligation, is shown here. (C) Pyroptosis. Both major pathways are shown: caspase-11 (human: caspase-4/5) triggering by intracellular lipopolysaccharide (LPS), and caspase-1 activation by signalosome signaling. (D) Fungal heterokaryon incompatibility (HI). Two HI systems are shown: Het-E (from one fusion partner) being triggered by Het-C (contributed by the other partner), and Het-S (from one fusion partner) being recruited to an amyloid formed by Het-s (from the other fusion partner). (E) Plant hypersensitive response. One example for each class of R-protein is shown: The CC-NB-LRR (CNL)-based ZAR1 resistosome is triggered by the ZAR1/RKS1 complex recognizing PBL2, which has been previously modified by the pathogen effector AvrAC. The dimer of the two TIR-NB-LRR (TNL)-based STAND proteins RPS4 and RRS1 is triggered by binding to the pathogen effector AvrRps4 and signals cell death via the EDS1/SAG101 complex.

Automatic matches of the figure's words to Homo sapiens gene names (unchecked): FADD, CASP8, APAF1, MLKL, RIPK3, TRADD, GSDMD, RRS1, ZAR1
